Category: Wide
Organism: Homo sapiens
Source: UniProt tissue, tissue

Members (1294):
1. A1CF, AAAS, AAGAB, ABCA1, ABCA10, ABCA6, ABCA7, ABCA8, ABCA9, ABCB5, ABCB6, ABCC12, ABCC4, ABHD5, ABI1, ABI2, ABL1, ABL2, ACACB, ACAD10, ACAD11, ACAP2, ACOX1, ACTN4, ADA2, ADAM9, ADAMTS10, ADGRG1, ADGRL2, ADIPOR1, ADK, ADNP, AGAP1, AGAP3, AGGF1, AGPAT1, AGPAT3, AGPAT4, AGPAT5, AIDA, AIP, AIRE, AKAP17A, AKAP9, AKIRIN1, AKIRIN2, AKR1A1, AKR1B15, AKR7A2, AKT1S1
2. AKT2, ALKAL1, ALKAL2, ALKBH4, ALKBH5, ALKBH6, ALKBH7, ALKBH8, AMFR, ANGPTL2, ANKRD49, ANKS1A, ANLN, ANXA2R, AOC1, AP1B1, AP1G1, AP1S1, AP1S2, AP1S3, AP2A1, AP4B1, AP4E1, AP4S1, APBB1IP, APBB2, APC2, APH1A, APOBEC3F, APOL2, APOL3, APOL4, APOL6, APP, APTX, AQP3, ARFGAP3, ARHGAP21, ARHGAP24, ARHGAP29, ARHGEF3, ARID1B, ARID3A, ARID5B, ARIH1, ARIH2, ARL2BP, ARSG, ASCL3, ASH1L
3. ASIP, ASMTL, ASXL1, ATF5, ATG3, ATG4D, ATG7, ATN1, ATP10A, ATP11A, ATP11C, ATP2A2, ATP6AP1, ATP6V1H, ATP7A, ATPAF2, ATXN1, ATXN3L, AZI2, B3GLCT, B3GNT5, B3GNTL1, B4GALNT2, BANF1, BARX1, BBS2, BBS9, BCAM, BCAR1, BCL2L10, BCL2L11, BCL2L14, BCL2L2, BEX2, BIN1, BIVM, BLOC1S2, BLOC1S6, BOLA1, BOLA3, BRCA1, BRSK1, BUD23, C1GALT1, C1QTNF4, C1RL, C3AR1, C9orf72, CABIN1, CACNA2D3
4. CACNG7, CADPS2, CALD1, CAMK1, CAMK1D, CAMK2B, CANT1, CAPN15, CARD16, CARMIL3, CASC3, CASP12, CASP4, CASTOR1, CASTOR2, CBFA2T3, CBY1, CCDC146, CCDC174, CCDC22, CCDC51, CCDC66, CCDC8, CCDC85B, CCDC91, CCL13, CCNF, CCNK, CCNL1, CCNL2, CCNY, CCR1, CD109, CD2AP, CD302, CD48, CDADC1, CDC123, CDC42SE1, CDC42SE2, CDC45, CDIPT, CDK12, CDK18, CDK5RAP2, CDKN2A, CDNF, CDS2, CEMIP2, CEP20
5. CEP55, CEP78, CERT1, CFAP410, CFAP418, CFAP91, CFLAR, CHD3, CHD4, CHD6, CHD7, CHD9, CHMP1B, CHMP2B, CHMP3, CHMP4A, CHMP4B, CHST1, CHST11, CHST12, CHST14, CHST2, CHST3, CHST7, CHUK, CIAO3, CIB2, CLIC3, CLIC5, CLMN, CLPB, CLPTM1, CLRN1, CMAHP, CMBL, CMC4, CNNM2, CNNM3, CNNM4, CNR1, CNTRL, CNTROB, COG3, COL13A1, COMMD3, COMMD7, COMMD8, COPS3, COPS6, COPS7A
6. COQ2, COQ5, COQ6, COQ8A, COQ8B, CORO7, COTL1, COX16, COX8A, CPNE1, CPNE3, CPNE4, CPNE6, CPSF1, CPZ, CRBN, CREB3L2, CRIP2, CRNKL1, CRYL1, CSE1L, CTIF, CTLA4, CTNNAL1, CTNNBL1, CTPS1, CTR9, CTSZ, CUL3, CUTA, CYB5R1, CYB5R4, CYGB, CYP19A1, CYP27C1, CYP2U1, CYP7B1, CYSLTR1, CYSLTR2, CYTH2, CYYR1, DACH1, DAPK3, DAZAP2, DBF4B, DDHD2, DDRGK1, DDX10, DDX17, DDX3X
7. DDX3Y, DEDD, DENND2B, DGCR6L, DGKD, DHCR7, DHFR, DHRS2, DHRS3, DHRSX, DIS3, DLG1, DNAAF10, DNAJA3, DNAJB11, DNAJB6, DNAJB9, DNAJC2, DNAJC3, DNM2, DNTTIP2, DOC2B, DOCK4, DOCK6, DOCK7, DOCK9, DOK4, DPH3, DPY19L1, DPY19L2, DPY19L3, DPY19L4, DRAM2, DTX1, DUSP18, DUSP23, DZIP3, EBAG9, EBPL, EFHC1, EFNB1, EGLN1, EGLN3, EHMT1, EID1, EIF2A, EIF2AK4, EIF4ENIF1, ELAC1, ELAC2
8. ELMO1, ELMO2, ELMOD3, ELP4, ENGASE, ENSA, ENTREP3, EPB41L2, EPHA3, EPHA7, ERC1, ERC2-IT1, ERO1A, ESCO1, ESCO2, ESR1, ESYT1, ESYT2, ESYT3, EXOC2, EXT1, EXT2, F2RL1, F2RL3, FADS1, FAIM2, FAM107A, FAM111B, FAM120A, FAM120B, FAM13A, FAM161A, FAM20B, FAM20C, FAM50A, FAM50B, FAT4, FBXL3, FBXO47, FBXW7, FDFT1, FDX2, FEM1B, FEM1C, FER, FES, FITM2, FIZ1, FKBP4, FKBP5
9. FKBP8, FKTN, FLT4, FN3K, FN3KRP, FNDC5, FNIP2, FOXJ2, FPR3, FRMD8, FRYL, FTCDNL1, FTSJ1, FUNDC1, FYB2, FZD2, FZD3, G0S2, GADD45GIP1, GALNT1, GALNT10, GALNT12, GALNT14, GALNT15, GALNT2, GALNT7, GALNT8, GARS1, GAS6, GATAD2B, GBA2, GBGT1, GCFC2, GDE1, GDPD1, GDPD3, GFM2, GFRA3, GGT7, GHR, GIMAP5, GIN1, GIPC1, GIPC3, GK, GLG1, GLRX2, GLYCTK, GNB5, GNL2
10. GNPTG, GOLM1, GOLT1B, GPAT3, GPBP1, GPC6, GPCPD1, GPNMB, GPR61, GPRC5D, GPRIN1, GPS1, GPS2, GRB10, GREB1L, GRIA1, GRK6, GRM2, GSAP, GSTCD, GTF2H2, GUK1, GULP1, HACL1, HAPLN1, HAPLN3, HAS1, HAUS1, HAVCR1, HCFC1R1, HDAC10, HDAC2, HDAC3, HDGFL2, HDHD5, HEMK2, HEPACAM2, HERC1, HERPUD1, HGSNAT, HHAT, HHIP, HINT1, HIRIP3, HKDC1, HLCS, HM13, HNRNPLL, HNRNPU, HOPX
11. HPS3, HPS5, HPSE2, HRAS, HSD11B1, HSD17B11, HSD17B4, HSD17B8, HSPA12A, HSPBAP1, HTATSF1, HTRA1, HTRA3, HTT, HYAL2, HYCC1, IFIH1, IFNLR1, IFT80, IGSF3, IL15RA, IL17RA, IL20RA, IL20RB, ILKAP, IMPACT, INF2, ING2, INMT, INO80, INPP4B, INPPL1, INSC, INTS13, INTS6, INVS, IRGM, ITCH, ITGA10, ITGA3, ITGB3, ITGB3BP, ITGBL1, ITPR1, JAG1, KANK1, KCND1, KCNE3, KCNIP3, KCNJ16
12. KCNK1, KCNK17, KCNK3, KCNK6, KCNMA1, KCNMB3, KCNN2, KCNN4, KCT2, KDM2A, KDR, KIAA0513, KIAA1328, KIF13A, KIF23, KLF7, KLHDC1, KLHDC2, KLHL3, KLHL7, KMT2B, KMT2E, KNSTRN, KPNA6, KRT4, L2HGDH, L3MBTL1, LARGE2, LCA5, LEPROTL1, LGALS12, LGI3, LGI4, LHFPL1, LINC00310, LINC00313, LINC00315, LMBR1, LMCD1, LMO7, LONP2, LPCAT4, LRIF1, LRIG1, LRIG3, LRP12, LRP3, LRP5, LRP6, LRRC3
13. LRRC59, LRRFIP2, LSS, LTB4R2, LTO1, LUC7L3, LUZP6, LY6E, LYN, MACROH2A1, MAGED2, MAGI1, MAGI3, MAML1, MAML2, MAN1B1, MANSC1, MAP2K1, MAP2K3, MAP2K4, MAP3K15, MAP4K4, MAPK15, MAPKAPK3, MARVELD1, MAT2B, MBD1, MBTPS1, MCCD1, MCM3AP, MCOLN1, MED28, MED29, METTL3, MFSD12, MFSD6, MGAT4B, MIB1, MICA, MICB, MINAR1, MINDY3, MINPP1, MKKS, MKRN2, MLXIP, MMAA, MMACHC, MMADHC, MMP26
14. MMP28, MN1, MOAP1, MOCS1, MOCS2, MPZL1, MPZL2, MRM2, MSH5, MSRB3, MSTO1, MTA1, MTA2, MTCH1, MTDH, MTR, MUL1, MUS81, MYADM, MYO19, MYOC, MZB1, NAA40, NAB2, NADK, NADK2, NAIF1, NAPEPLD, NBPF1, NBPF12, NCAPH, NCOA1, NCOA3, NCOA4, NCOA5, NCSTN, NDFIP1, NDST1, NDUFA13, NDUFAF6, NELFB, NELFCD, NELFE, NEO1, NET1, NEURL4, NF2, NFAT5, NFATC1, NFATC4
15. NFE2L2, NFIX, NHERF2, NHSL1, NINJ1, NINJ2, NIPA1, NIPA2, NIPBL, NIPSNAP2, NKIRAS1, NKIRAS2, NLRP1, NLRP10, NMNAT1, NNT, NOTCH2NLA, NOX4, NOXA1, NPB, NPC1L1, NPHP1, NPHP3, NPIPA1, NPRL3, NR1D1, NR1D2, NR3C1, NSD2, NT5C2, NTHL1, NTN1, NTRK3, NUB1, NUBP2, NUCKS1, NUDT1, NUDT10, NUDT3, NUDT5, NUP133, NUPR1, NVL, OBSL1, OFD1, OLR1, OMA1, ORMDL1, ORMDL2, ORMDL3
16. OSBP, OSBPL2, OSBPL6, OSBPL8, OSBPL9, OSGEP, OSGEPL1, OTUB2, OTUD7B, OXSM, P2RX7, P4HTM, PA2G4, PACC1, PACSIN2, PACSIN3, PALM, PANK4, PANO1, PANX1, PAOX, PAQR3, PAQR4, PAQR9, PARD3, PARD6G, PARM1, PARP2, PARP3, PARP4, PARVA, PASD1, PAWR, PBRM1, PCDH15, PCK2, PCYOX1, PDCD5, PDE2A, PDE6D, PDGFD, PDGFRA, PDS5B, PDZD11, PDZRN3, PELP1, PER1, PER2, PEX26, PGRMC1
17. PHB1, PHF2, PHF23, PHLDA1, PHLDA3, PHTF1, PI4K2A, PI4K2B, PI4KB, PIAS3, PIGZ, PIK3C2B, PIK3CD, PITPNB, PITRM1, PKP2, PLA1A, PLA2G4B, PLAAT3, PLAAT4, PLCE1, PLCXD1, PLCXD2, PLD3, PLEC, PLEKHA3, PLEKHG4, PLPP1, PLPP6, PLTP, PNKP, POLD1, POLR1F, POLR3GL, POMT1, PON2, POSTN, PPAN, PPFIBP1, PPFIBP2, PPID, PPIP5K1, PPM1G, PPP1R11, PPP1R7, PPP2R5A, PPP2R5D, PPP4R1, PPP4R2, PQBP1
18. PRDM5, PRDX5, PREPL, PRG4, PRICKLE3, PRKD2, PRKX, PRMT1, PRMT2, PRPF40A, PRPF6, PRPF8, PRRG2, PRRG4, PRRX1, PSD4, PSENEN, PSIP1, PSMD14, PSMG1, PSMG2, PSRC1, PTCHD1, PTGDR2, PTGES2, PTGIS, PTGR2, PTPA, PTPN11, PTPN20, PTX4, PUM3, PUS1, PXK, PXYLP1, PYCARD, QRFP, QRFPR, RAB21, RAB32, RAB41, RAB43, RAB7A, RAET1L, RAI14, RALGAPA1, RALGPS1, RALYL, RANBP3, RAPGEF3
19. RAPGEF5, RAPH1, RASA4, RASGRF2, RASL11A, RASL11B, RASSF2, RASSF3, RASSF4, RASSF5, RASSF8, RBM39, RBM5, RBX1, RC3H1, RCN3, RD3, RDH12, RDH13, RDH14, RDH5, RELL1, REPS1, RERE, RETN, RFX7, RHPN2, RIC1, RILPL1, RILPL2, RIMS2, RIN2, RIN3, RIOK3, RIOX1, RLF, RMDN3, RNASE9, RNASEH2B, RNASEH2C, RNASEK, RNF122, RNF13, RNF14, RNF152, RNF167, RNF181, RNF19A, RNF213, RNF38
20. RNF4, RNF5, RNMT, ROBO1, ROGDI, RORA, RORC, RPA4, RPAIN, RPS19BP1, RPS6KA2, RPS6KA5, RPS6KB1, RRM2B, RSRC1, RTN3, RTN4, RTN4IP1, RTRAF, RUSC2, RYBP, S1PR5, SALL3, SAMD11, SAMD4B, SAMD9, SAMD9L, SAT2, SAXO1, SBDS, SBF2, SCAF11, SCAMP1, SCAMP2, SCAMP3, SCAPER, SCARB1, SCOC, SDCBP, SEC14L2, SEC63, SELENBP1, SELENOI, SELENOM, SEPTIN10, SEPTIN11, SEPTIN12, SEPTIN2, SEPTIN4, SEPTIN6
21. SEPTIN7, SEPTIN8, SEPTIN9, SERAC1, SESN1, SESN2, SESN3, SET, SETD7, SETDB1, SETMAR, SEZ6L, SFR1, SFRP1, SFXN2, SGO1, SGSM2, SGSM3, SH2B1, SH3D19, SHB, SHC1, SHKBP1, SIAE, SIAH1, SIAH2, SIGMAR1, SIKE1, SIPA1L1, SIRT1, SIRT2, SIRT3, SIRT4, SIRT5, SKIC3, SKIL, SLAIN2, SLBP, SLC10A7, SLC16A1, SLC16A7, SLC17A9, SLC19A3, SLC22A1, SLC22A4, SLC25A25, SLC25A26, SLC25A36, SLC29A3, SLC2A10
22. SLC38A2, SLC39A7, SLC43A3, SLC47A1, SLC4A11, SLC51A, SLC51B, SLC52A1, SLC9B2, SLCO4A1, SLF2, SMC4, SMC5, SMC6, SMCR5, SMG1, SMOC1, SMOX, SMPD4, SMURF2, SNCAIP, SNRNP200, SNRPE, SNTG2, SNX14, SNX15, SNX27, SNX9, SOCS3, SON, SORBS1, SOST, SOX15, SOX7, SP100, SPHK1, SPOP, SPPL3, SPRY3, SPTLC1, SPTLC2, SRSF10, SRXN1, SSNA1, SSX2IP, STAP2, STARD8, STAU1, STIMATE, STOM
23. STYK1, SUCLA2, SUN2, SUN5, SUPT4H1, SWAP70, SYK, SYNE1, SYNE2, SYTL2, TAB2, TAB3, TAGLN3, TBC1D23, TBC1D4, TBL1XR1, TBP, TBRG1, TBX3, TCF25, TDP2, TENT5A, TGIF2, TGM7, TGOLN2, THTPA, TIMM50, TKTL1, TLK1, TM2D1, TM2D2, TM2D3, TM7SF3, TMCC3, TMCO1, TMED1, TMEM115, TMEM121B, TMEM127, TMEM163, TMEM175, TMEM184C, TMEM205, TMEM219, TMEM222, TMEM243, TMEM245, TMEM33, TMEM53, TMEM67
24. TMEM97, TMEM98, TMIGD2, TMLHE, TMX2, TMX3, TNFAIP8L3, TNFRSF10A, TNFRSF10B, TNFRSF10D, TNFRSF14, TOE1, TOM1, TOR1A, TOR1B, TP53BP2, TP63, TPCN2, TPH1, TPPP, TPRKB, TPST2, TRAF3IP2, TRAK2, TRIM56, TRIM68, TRIM7, TRIM8, TRIO, TRIOBP, TRMT1L, TRPM4, TRPT1, TRPV1, TRPV3, TSEN15, TSEN2, TSSC4, TTC28, TTC8, TTI1, TTLL5, TUBGCP5, TUSC1, TUT1, TXN2, TXNDC11, TXNDC12, U2AF1L4, UAP1
25. UBA5, UBA6, UBE2F, UBE2G1, UBE2Q1, UBE2W, UBE2Z, UBE3B, UBR5, UCP2, UGDH, UGP2, UGT2B11, UHMK1, ULK3, USP10, USP31, USP33, USP45, USP48, USP6NL, USP7, USP9X, USP9Y, UST, VAV1, VAV2, VAV3, VDAC3, VEGFA, VNN1, VNN2, VOPP1, VPS13A, VPS13B, VPS13C, VPS13D, VPS37A, VPS37B, VPS39, VRK1, VRK2, VTCN1, WAPL, WDR13, WDR81, WNK1, WWOX, XAF1, XPNPEP3
26. XPR1, XRCC4, XYLT1, XYLT2, YPEL2, YPEL3, YPEL4, ZBTB24, ZBTB6, ZBTB7A, ZC3HC1, ZDHHC1, ZDHHC12, ZDHHC14, ZDHHC16, ZDHHC18, ZDHHC21, ZDHHC22, ZDHHC3, ZDHHC8, ZFAND6, ZFPM2, ZFYVE16, ZGPAT, ZHX3, ZMPSTE24, ZNF12, ZNF213, ZNF330, ZNF350, ZNF395, ZNF410, ZNF461, ZNF526, ZNF589, ZNF592, ZNF606, ZNF652, ZNF687, ZNF85, ZNFX1, ZRANB1, ZRSR2, ZW10